Orc5: innate immunity interactions
Curated in InnateDB. Organism: Mus musculus.

Complex of 20 interactors (physical association). pull down, B cell, B-lymphoma cell line, PMID 21186367